amidophosphoribosyltransferase (EC 2.4.2.14): catalytic mechanism

Glutamine phosphoribosylpyrophosphate amido transferase (GPATase) catalyses the transfer of the glutamine amide nitrogen to phosphoribosylpyrophosphate to generate phosphoribosylamine, pyrophosphate and glutamate. The enzyme is a member of a family of proteins which utilise the amide nitrogen of glutamate for the biosynthesis of amino acids, nucleotides, amino sugars and coenzymes. The coupling of phosphoribosyl transferase and glutaminase actities in an enzyme is not frequently seen but required for de novo purine synthesis.
Reference protein: Amidophosphoribosyltransferase, purF (P0AG16) of Escherichia coli (strain K12)
Reaction: water (CHEBI:15377) + 5-O-phosphonato-alpha-D-ribofuranosyl diphosphate(5-) (CHEBI:58017) + L-glutamine zwitterion (CHEBI:58359) => L-glutamate(1-) (CHEBI:29985) + diphosphate(3-) (CHEBI:33019) + 5-phospho-beta-D-ribosylaminium(1-) (CHEBI:58681)

Mechanism proposal 1 (rating 3 of 3): The enzyme is described as complex; its reaction is catyalysed as two half reactions, each occurring at separate catalytic sites along a single polypeptide chain. The two sites are highly coupled, facilitating the transfer of NH3 between them. The N terminal domain is a member of the Ntn hydrolase family and catalyses the hydrolysis of glutamine to glutamate and ammonia, while the C terminal domain, the ammonia acceptor domain, a member of the phophoribosyltransferase (PRTase) family is responsible for the coupling of ammonia to phosphoribosyl pyrophosphate (PRPP). The PRTase active site is described as non classical, since no catalytic residues have been identified. However, it has been suggested by analogy with a homologue mechanism that the main function of the enzyme is not to promote catalysis, but rather to bring the reactants together appropriately and preventing unwanted side reactions.
Step 1. Reaction occurs in the glutaminase domain (CATH code 3.60.20.10). The glutamine will only bind if the 5-phospho-alpha-D-ribose-1-diphosphate is bound first [PMID:9914248]. The N-terminus of Cys1 deprotonates the thiol group of Cys1, which attacks the amino carbon in a nucleophilic addition.
Step 2. The oxyanion initiates an elimination that cleaves ammonia from the bound L-Glutamine substrate. Ammonia deprotonates the N-terminus of Cys1. The ammonia formed here goes onto the next domain via an intramolecular channel.
Step 3. The N-terminus of Cys1 deprotonates water, which attacks the carbonyl carbon of the covalently bound intermediate.
Step 4. The oxyanion initiates an elimination that cleaves the C-S bond, the thiolate of Cys1 deprotonates the N-terminus of Cys1
Step 5. Reaction occurs in the PRTase Domain. The conformation of the enzyme-bound Mn-cPRPP for catalysis as it favours the formation of a tri- or pentavalent intermediate with some double bond character in the ribose C1-O4 bond. . The step is described as an in-line displacement in which ammonia attacks the C1 of the 5-Phospho-alpha-D-ribose-1-diphosphate substrate in a nucleophilic substitution. The product pyrophosphate deprotonates the newly attached ammonia. However, it is unclear whether the intermediate is actually a transition state. There are no residues that are essential for catalytic activity, however the Tyr258 is probably stabilising [PMID:9914248].
Chemical components: bimolecular nucleophilic addition, enzyme-substrate complex formation, intermediate terminated, overall product formed, bimolecular nucleophilic substitution, native state of enzyme regenerated, proton relay, enzyme-substrate complex cleavage, unimolecular elimination by the conjugate base, intermediate collapse, deamination, dephosphorylation, overall reactant used, intermediate formation, proton transfer
References: Glutamine PRPP amidotransferase: snapshots of an enzyme in action (PMID:9914248); Crystal structure of glutamine phosphoribosylpyrophosphate amidotransferase fromEscherichia coli (PMID:9514258); Phosphoribosyl Diphosphate (PRPP): Biosynthesis, Enzymology, Utilization, and Metabolic Significance. (PMID:28031352)

Catalytic residues:
- Cys2 (Cys1 in PDB 1ecf chain A, CATH 3.60.20.10): covalently attached, nucleofuge, nucleophile, proton acceptor, proton donor
- Gly103 (Gly102 in PDB 1ecf chain A, CATH 3.60.20.10), main-N: electrostatic stabiliser, hydrogen bond donor
- Asn102 (Asn101 in PDB 1ecf chain A, CATH 3.60.20.10): electrostatic stabiliser, hydrogen bond donor
- Cys2 (Cys1 in PDB 1ecf chain A, CATH 3.60.20.10), N-term: hydrogen bond acceptor, hydrogen bond donor, proton acceptor, proton donor
- Gly28 (Gly27 in PDB 1ecf chain A, CATH 3.60.20.10), main-C: activator, electrostatic stabiliser, hydrogen bond acceptor
- Tyr259 (Tyr258 in PDB 1ecf chain A, CATH 3.60.20.10): electrostatic stabiliser, hydrogen bond donor
